Pathway: polypeptide chain elongation
Organism: Azobacteroides pseudotrichonymphae genomovar. CFP2

Class: Protein biosynthesis

Member: Elongation factor P, gene efp (CFPG_290), UniProt B6YQT1
  Location: Cytoplasm
  Function: Involved in peptide bond synthesis. Stimulates efficient translation and peptide-bond synthesis on native or reconstituted 70S ribosomes in vitro. Probably functions indirectly by altering the affinity of the ribosome for aminoacyl-tRNA, thus increasing their reactivity as acceptors for peptidyl transferase.
  Evidence for the pathway: by sequence model
